EC 4.2.3.155: 2-epi-valiolone synthase (BRENDA)
Reaction: D-sedoheptulose 7-phosphate = 2-epi-valiolone + phosphate
Class: Lyases > Carbon-oxygen lyases > Acting on phosphates
Synonyms: aroB, EVS

Protein:
- Amir_2000 (C6WFL3); Actinosynnema mirum [Asamizu 2012]
- STAUR_3140 (Q08VU0); Stigmatella aurantiaca [Asamizu 2012]

Natural substrates and products:
- D-sedoheptulose 7-phosphate -> 2-epi-valiolone + phosphate (the enzyme produces 2-epi-valiolone, which is believed to function as a precursor in aminocyclitol biosynthesis); Actinosynnema mirum, Stigmatella aurantiaca [Asamizu 2012]

Substrates and products:
- D-sedoheptulose 7-phosphate -> 2-epi-valiolone + phosphate (product: 2-epi-valiolone i.e. (2S,3S,4S,5S)-2,3,4,5-tetrahydroxy-5-(hydroxymethyl)cyclohexan-1-one); Actinosynnema mirum, Stigmatella aurantiaca [Asamizu 2012]

Cofactors:
- NAD+ (the enzyme requires an NAD+ cofactor, which is transiently reduced during the reaction); Actinosynnema mirum, Stigmatella aurantiaca [Asamizu 2012]

Metals and ions:
- Co2+ (the enzyme requires a divalent metal ion (Zn2+ or Co2+)); Actinosynnema mirum, Stigmatella aurantiaca [Asamizu 2012]
- Zn2+ (the enzyme requires a divalent metal ion (Zn2+ or Co2+)); Actinosynnema mirum, Stigmatella aurantiaca [Asamizu 2012]

KM:
- 0.0386 mM for D-sedoheptulose 7-phosphate (pH 7.0, 28°C); Stigmatella aurantiaca [Asamizu 2012]
- 0.0599 mM for D-sedoheptulose 7-phosphate (pH 7.0, 28°C); Actinosynnema mirum [Asamizu 2012]

kcat:
- 0.033 s-1 for D-sedoheptulose 7-phosphate (pH 7.0, 28°C); Actinosynnema mirum [Asamizu 2012]
- 0.062 s-1 for D-sedoheptulose 7-phosphate (pH 7.0, 28°C); Stigmatella aurantiaca [Asamizu 2012]

kcat/KM:
- 0.556 mM-1 s-1 for D-sedoheptulose 7-phosphate (pH 7.0, 28°C); Actinosynnema mirum [Asamizu 2012]
- 1.6 mM-1 s-1 for D-sedoheptulose 7-phosphate (pH 7.0, 28°C); Stigmatella aurantiaca [Asamizu 2012]

Function:
- metabolism (the enzyme produces 2-epi-valiolone, which is believed to function as a precursor in aminocyclitol biosynthesis); Actinosynnema mirum, Stigmatella aurantiaca [Asamizu 2012]

Subunits:
- x * 41009, calculated from sequence; Actinosynnema mirum [Asamizu 2012]
- x * 43439, calculated from sequence; Stigmatella aurantiaca [Asamizu 2012]

Molecular weight:
- 41009 Da (x * 41009, calculated from sequence); Actinosynnema mirum [Asamizu 2012]
- 43439 Da (x * 43439, calculated from sequence); Stigmatella aurantiaca [Asamizu 2012]

pH optimum:
- 7 (assay at); Actinosynnema mirum, Stigmatella aurantiaca [Asamizu 2012]

Temperature optimum:
- 28 °C (assay at); Actinosynnema mirum, Stigmatella aurantiaca [Asamizu 2012]

Cloning:
- expression in Escherichia coli; Actinosynnema mirum, Stigmatella aurantiaca [Asamizu 2012]

Names used:
- aroB; Actinosynnema mirum, Stigmatella aurantiaca [Asamizu 2012]
- EVS; Actinosynnema mirum, Stigmatella aurantiaca [Asamizu 2012]

References:
[Asamizu 2012] Asamizu, S.; Xie, P.; Brumsted, C.J.; Flatt, P.M.; Mahmud, T. Evolutionary divergence of sedoheptulose 7-phosphate cyclases leads to several distinct cyclic products (2012), J. Am. Chem. Soc., 134, 12219-12229.